Gut derived PAMPs, increased
Key event 2428, AOP-Wiki

Level of organisation: Cellular
Upstream events: Intestinal barrier, disruption
Downstream events: Increase, Oxidative Stress

Part of:
- Intestinal FXR inhibition leading to steatohepatitis via gut‑liver axis dysregulation (AOP 642, as key event)